# yjdIJ

Organism: Escherichia coli K-12 MG1655
Source: RegulonDB 14.5
Location: 4351843-4352357, forward strand
Promoter sequences: the transcription start is the capital letter

Genes in order:
1. yjdI (b4126): PF06902 family protein YjdI
2. yjdJ (b4127): putative N-acetyltransferase YjdJ

Transcription units:
- yjdI, yjdJ. Weak evidence.
